Pathway figure: Main target signaling pathways of antiangiogenics
Paper: Use of Antiangiogenic Therapies in Pediatric Solid Tumors. Claudia Ollauri-Ibáñez, et al. Cancers (Basel). 2021 Jan;13(2):253. PMC7827326, F1
Automatic matches of the figure's words to Homo sapiens gene names (unchecked): VEGFD, VEGFB, PGF, VEGFA, VEGFC, FGF1, FGF7, FGF8, FGF10, FGF11, FGF12, FGF13, FGF14, FGF23, FGF18, FGF20, FGF22, FGF2, FGF3, FGF4, FGF5, FGF6, FGF9, FGF17, FGF16, FGF19, FGF21, PDGFB, PDGFA, PDGFC, PDGFD, HGF, PTK2, TGFBR2, FLT1, FLT4, KDR, FGFR4, FGFRL1, FGFR1, FGFR3, FGFR2, PDGFRB, PDGFRA, SLTM, TEK, ASS1

Caption: Main target signaling pathways of antiangiogenics. VEGF was the first signaling pathway inhibited by antiangiogenic drugs. Unfortunately, the benefits of anti-VEGF/VEGFR are limited and patients develop resistance. Therefore, drugs were developed that inhibit alternative signaling pathways such as FGF and PDGF. Multikinase inhibitors (MKIs) simultaneously target different components of these pathways. HGF and its receptor c-Met can also be inhibited by antiangiogenics. The angiopoietin pathway can be inhibited by preventing it traditional signaling through Tie2 or through integrins. There are also antiangiogenic drugs against TGF-β and its receptors ALK1 and endoglin.
